Small molecular reactions in Methanothermobacter thermautotrophicus str. Delta H
Subsystem of Casini2022 - genome scale metabolic model (iMTD22IC) of Methanothermobacter thermautotrophicus Delta H (BioModels MODEL2211290001), a genome-scale metabolic model of Methanothermobacter thermautotrophicus str. Delta H. It holds 9 reactions and 7 genes.

1. Ppa: Inorganic diphosphatase, EC 3.6.1.1
   H2O + Diphosphate ⇌ Intracellular proton, H+_c + 2 Phosphate  (cytosol)
   Genes: ISG35_01205

2. Ppa: Inorganic triphosphatase, EC 3.6.1.25
   H2O + Inorganic triphosphate ⇌ Intracellular proton, H+_c + Phosphate + Diphosphate  (cytosol)
   Genes: ISG35_01205

3. HCO3 equilibration reaction/Carbonic Anhydrase, EC 4.2.1.1
   CO2 + H2O ⇌ Intracellular proton, H+_c + Bicarbonate  (cytosol)
   Genes: ISG35_07575

4. Cysteine Desulfhydrase or L-cysteine desulfidase, EC 4.4.1.28
   L-Cysteine + H2O ⇌ Hydrogen sulfide + Ammonia + Pyruvate + Intracellular proton, H+_c  (cytosol)

5. hcp: Hydroxylamine reductase (ferredoxin), EC 1.7.99.1
   3 Intracellular proton, H+_c + reduced ferredoxin + Hydroxylamine, NH2OH → H2O + oxidized ferredoxin + Ammonia  (cytosol)
   Genes: ISG35_06930

6. Ino1: inositol-3-phosphate synthase, EC 5.5.4.1
   D-Glucose 6-phosphate, D-glucopyranose 6-phosphate → 1D-myo-Inositol 1-phosphate, Inositol 1-phosphate  (cytosol)
   Genes: ISG35_05245

7. SuhB: inositol monophosphatase, Myo-inositol 1-phosphatase, EC 3.1.3.25
   H2O + 1D-myo-Inositol 1-phosphate, Inositol 1-phosphate ⇌ Myo-Inositol + Phosphate  (cytosol)
   Genes: ISG35_04095

8. GalE: UDP-glucose 4-epimerase, EC 5.1.3.2
   UDPG, UDP-glucose, UDP-D-glucose ⇌ UDP-alpha-D-galactose, UDP-galactose  (cytosol)
   Genes: ISG35_02915

9. UDP-galactopyranose mutase, EC 5.4.99.9
   UDP-alpha-D-galactose, UDP-galactose ⇌ UDP-D-galacto-1,4-furanose, UDP-?-D-galactofuranose  (cytosol)
   Genes: ISG35_01590